24-methylidenelophenol + 2 Fe(II)-[cytochrome b5] + O2 + 2 H(+) = 4alpha-hydroxymethyl-ergosta-7,24(24(1))-dien-3beta-ol + 2 Fe(III)-[cytochrome b5] + H2O
Rhea reaction RHEA:58872

Left side:
- 24-methylidenelophenol: CHEBI:29107; formula C29H48O, charge 0; SMILES C=C(CC[C@@H](C)[C@H]1CC[C@H]2C3=CC[C@H]4[C@H](C)[C@@H](O)CC[C@]4(C)[C@H]3CC[C@]12C)C(C)C
- O2 [dioxygen]: CHEBI:15379; formula O2, charge 0; SMILES O=O
- 2 x Fe(II)-[cytochrome b5]: GENERIC:10438; reactive part Fe(2+) (CHEBI:29033)
- 2 x H(+) [hydron]: CHEBI:15378; formula H, charge 1; SMILES [H+]
Right side:
- 4alpha-hydroxymethyl-ergosta-7,24(24(1))-dien-3beta-ol [4α-hydroxymethyl-5α-ergosta-7,24(28)-dien-3β-ol]: CHEBI:142848; formula C29H48O2, charge 0; SMILES C=C(CC[C@@H](C)[C@H]1CC[C@H]2C3=CC[C@H]4[C@H](CO)[C@@H](O)CC[C@]4(C)[C@H]3CC[C@]12C)C(C)C
- H2O [water]: CHEBI:15377; formula H2O, charge 0; SMILES O
- 2 x Fe(III)-[cytochrome b5]: GENERIC:10439; reactive part Fe(3+) (CHEBI:29034)
Reaction SMILES (left to right): [H][C@@]12CC[C@]([H])([C@H](C)CCC(=C)C(C)C)[C@@]1(C)CC[C@@]1([H])/C2=C\C[C@@]2([H])[C@H](C)[C@@H](O)CC[C@]12C.[Fe+2].[Fe+2].O=O.[H+].[H+]>>[H][C@@]12CC[C@]([H])([C@H](C)CCC(=C)C(C)C)[C@@]1(C)CC[C@@]1([H])/C2=C\C[C@@]2([H])[C@H](CO)[C@@H](O)CC[C@]12C.[Fe+3].[Fe+3].[H]O[H]
Status: approved, chemically balanced.
Cross-references: MetaCyc RXN-11930
Comment: RHEA:58872 part of RHEA:58868

Literature: PMID:11707264, PMID:8505296, PMID:14653780, PMID:9240456
